Relations of Homo sapiens GALT in Comparative Toxicogenomics Database, through Pathway Commons
Pathway Commons computed the links between genes from records about chemicals. Many just mean that two genes share a chemical or a treatment in the cited papers.

GALT has its expression controlled by PPARA [PMID 19710929].
GALT is affected by 5-aza-2'-deoxycytidine [PMID 23300844]; acrylamide [PMID 32763439]; aflatoxin B1 [PMID 22100608]; all-trans-retinoic acid [PMID 15498508]; atrazine [PMID 22378314]; benzo[a]pyrene [PMID 32234424]; cisplatin [PMID 23300844]; cobalt dichloride [PMID 19376846]; copper(II) sulfate [PMID 19549813]; cyclosporin A [PMID 20106945, 25562108]; diazinon [PMID 22964155]; diuron [PMID 35967413]; doxorubicin [PMID 29803840]; fenofibrate [PMID 25572481]; lead(0) [PMID 19921347]; methylmercury chloride [PMID 28001369]; paracetamol [PMID 29067470, 33387578]; perfluorooctanoic acid [PMID 32588087]; pirinixic acid [PMID 19710929]; silicon dioxide [PMID 25351596]; tamibarotene [PMID 15498508]; tamoxifen [PMID 14699072, 17555576]; urethane [PMID 28818685]; vanadyl sulfate [PMID 16330358].